One subsystem of iCHOv1_DG44, a genome-scale metabolic model of Cricetulus griseus: 5 reactions and 3 genes.
The model file names no subsystems; reactions are grouped by the subsystem or pathway that their identifiers have in BiGG, VMH, KEGG or MetaCyc, so a group may be only a fragment of its pathway.

reaction | equation | compartment | EC | gene rule | PMID
Fe(III) reduction (ascorbate) | L-Ascorbate + 2 Iron (Fe3+) -> Dehydroascorbate + 2 Fe2+ + 2 H+ | extracellular space | - | LOC100767807 | -
5 Aminolevulinate mitochondrial transport | 5-Amino-4-oxopentanoate [cytosol] <-> 5-Amino-4-oxopentanoate [mitochondria] | several | - | - | -
Protoporphyrinogen IX mitochondrial transport | Protoporphyrinogen IX [cytosol] <-> Protoporphyrinogen IX [mitochondria] | several | - | - | -
Protoporphyrinogen oxidase  mitochondrial | 3 O2 + 2 Protoporphyrinogen IX -> 6 H2O + 2 Protoporphyrin | mitochondria | 1.3.3.4 | Ppox | -
Ferrochelatase  mitochondrial | Fe2+ + Protoporphyrin -> 2 H+ + Protoheme C34H30FeN4O4 | mitochondria | 4.99.1.1 | Fech | -

Genes: Fech, Ppox, LOC100767807

Subsystem: Heme Biosynthesis